A compound

Properties
* Formula: C4H6O5
* Exact mass: 134.0215
* Mol weight: 134.09

Reactions
* this compound <=> 3-Dehydro-L-erythronate (R11721, EC 5.3.1.35)

Name of this compound: 2-Dehydro-L-erythronate
KEGG compound C21618

Cross-references
* PubChem: 340650282
